Organism: Homo sapiens

Regulation collected from pathway and interaction resources:
- CUL1+RBX1+SKP1 complex inhibits [this gene product] [SIGNOR; PMID 21768309]
- FBXO22 (F-box only protein 22) inhibits [this gene product] [SIGNOR; PMID 21768309]
- AR (Androgen receptor) regulates transcription of [this gene product] [HTRIdb; PMID 20610535]
- SRF (Serum response factor) induces transcription of [this gene product] [ExTRI, NTNU.Curated; PMID 21555854]
- hsa-miR-34a targets the mRNA of [this gene product] [miRTarBase; PMID 24802408]
- Small molecules without a cited paper, each acts on [this gene product]: 2723601, 2733526, 3005573, 4212, 667490 [CancerDrugsDB]
- Binding partners, no direction known: H3-4 [HINT, IntAct, SPIKE; PMID 17567753, 21460794, 25625844]; H3C3 [BioGRID, DOMINO, HINT, IntAct, Lit-BM-17, SPIKE; PMID 16732292, 16415788, 16601153, 17589501, 22241642, 27841353, 34269483, 16603238]; H4C6 [DOMINO, HINT, IntAct, Lit-BM-17, SPIKE; PMID 16415788, 18084306, 22373579, 27337104]

Intercellular roles and location: intracellular, receptor

Target: KDM4A
Identifier: O75164
Protein name: Lysine-specific demethylase 4A